One subsystem of iCstr1116FB23 (BioModels MODEL2304270004), a genome-scale metabolic model of Corynebacterium striatum: 466 reactions and 393 genes (part 2 of 3).

reaction | equation | compartment | EC | gene rule | PMID
Succinyl-CoA synthetase (ADP-forming) | ATP + CoA + Succinate ⇌ ADP + Phosphate + Succinyl-CoA | default | 6.2.1.5 | I6I73_09850 or (I6I73_07785 and I6I73_07790) | -
Succinyl-coA reductase (NADPH) | H+ + NADPH + Succinyl-CoA ⇌ CoA + NADP+ + Succinic semialdehyde | default | 1.2.1.76 | I6I73_08075 | -
Succinate-semialdehyde dehydrogenase (NAD) | H2O + NAD+ + Succinic semialdehyde → 2 H+ + NADH + Succinate | default | 1.2.1.16, 1.2.1.24 | I6I73_08075 or I6I73_02965 or I6I73_04360 or I6I73_04370 | -
Succinate-semialdehyde dehydrogenase (NADP) | H2O + NADP+ + Succinic semialdehyde → 2 H+ + NADPH + Succinate | default | 1.2.1.16, 1.2.1.79 | I6I73_08075 or I6I73_02965 or I6I73_04360 or I6I73_04370 | -
Tetrahydrodipicolinate succinylase | H2O + Succinyl-CoA + 2,3,4,5-Tetrahydrodipicolinate → CoA + N-Succinyl-2-L-amino-6-oxoheptanedioate | default | 2.3.1.117 | I6I73_02780 | -
2-succinyl-5-enolpyruvyl-6-hydroxy-3-cyclohexene-1-carboxylate synthase | 2-Oxoglutarate + H+ + Isochorismate → 2-succinyl-5-enolpyruvyl-6-hydroxy-3-cyclohexene-1-carboxylate + CO2 | default | 2.2.1.9 | I6I73_05915 | -
2-succinyl-6-hydroxy-2,4-cyclohexadiene 1-carboxylate synthase | 2-succinyl-5-enolpyruvyl-6-hydroxy-3-cyclohexene-1-carboxylate → 2-Succinyl-6-hydroxy-2,4-cyclohexadiene-1-carboxylate + Pyruvate | default | 4.2.99.20 | I6I73_05915 | -
O-succinylbenzoate-CoA synthase | 2-Succinyl-6-hydroxy-2,4-cyclohexadiene-1-carboxylate → H2O + O-Succinylbenzoate | default | 4.2.1.-, 4.2.1.113 | - | -
O-succinylbenzoate-CoA ligase | ATP + CoA + O-Succinylbenzoate → AMP + Diphosphate + O-Succinylbenzoyl-CoA | default | 6.2.1.26 | I6I73_05930 and I6I73_05975 | -
Phosphoserine phosphatase (L-serine) | H2O + O-Phospho-L-serine → Phosphate + L-Serine | default | 3.1.3.3 | I6I73_01545 or (I6I73_07645 and I6I73_06125 and I6I73_10030) | -
L-serine deaminase | L-Serine → Ammonium + Pyruvate | default | 4.3.1.15, 4.3.1.17, 4.3.1.19 | I6I73_00265 or I6I73_00755 | -
Tryptophan synthase (indole) | Indole + L-Serine → H2O + L-Tryptophan | default | 4.2.1.122, 4.2.1.20 | I6I73_08005 or (I6I73_08000 and I6I73_08005) | -
Phenylpyruvate decarboxylase | H+ + Phenylpyruvate → CO2 + Phenylacetaldehyde | default | 4.1.1.-, 4.1.1.43 | - | -
Aldehyde dehydrogenase (phenylacetaldehyde, NAD) | H2O + NAD+ + Phenylacetaldehyde ⇌ 2 H+ + NADH + Phenylacetic acid | default | 1.2.1.39, 1.2.1.5 | I6I73_09120 | -
Phenylacetate-CoA ligase | ATP + CoA + Phenylacetic acid → AMP + Phenylacetyl-CoA + Diphosphate | default | 6.2.1.30 | I6I73_08370 | -
Histidinol-phosphatase | H2O + L-Histidinol phosphate → L-Histidinol + Phosphate | default | 3.1.3.15 | I6I73_11840 or I6I73_04010 | -
Pyrroline-5-carboxylate reductase | 1-Pyrroline-5-carboxylate + 2 H+ + NADPH → NADP+ + L-Proline | default | 1.5.1.2 | I6I73_06140 | -
Proline dehydrogenase | FAD + L-Proline → 1-Pyrroline-5-carboxylate + FADH2 + 3 H+ | default | 1.5.-.-, 1.5.99.8 | I6I73_09075 | -
Pyrroline-5-carboxylate reductase(nadh) | 1-Pyrroline-5-carboxylate + 2 H+ + NADH → NAD+ + L-Proline | default | 1.5.1.2, 1.5.99.8 | I6I73_06140 | -
PUTA3 | L-Glutamate 5-semialdehyde + H2O + NAD+ → L-Glutamate + 2 H+ + NADH | default | 1.2.1.88, 1.5.1.12 | I6I73_09075 | -
Prephenate dehydratase | H+ + Prephenate → CO2 + H2O + Phenylpyruvate | default | 4.2.1.51, 4.2.1.91 | I6I73_08705 | -
Isochorismate synthase | Chorismate ⇌ Isochorismate | default | 5.4.4.2 | I6I73_02000 | -
Transketolase | D-Erythrose 4-phosphate + D-Xylulose 5-phosphate ⇌ D-Fructose 6-phosphate + Glyceraldehyde 3-phosphate | default | 2.2.1.1 | I6I73_01645 | -
Mannitol-1-phosphate 5-dehydrogenase | D-Mannitol 1-phosphate + NAD+ ⇌ D-Fructose 6-phosphate + H+ + NADH | default | 1.1.1.17 | - | -
Mannose-6-phosphate isomerase | D-Mannose 6-phosphate ⇌ D-Fructose 6-phosphate | default | 5.3.1.8 | I6I73_04240 | -
Tryptophan synthase (indoleglycerol phosphate) | C'-(3-Indolyl)-glycerol 3-phosphate → Glyceraldehyde 3-phosphate + Indole | default | 4.1.2.8, 4.2.1.20 | I6I73_08005 or (I6I73_08000 and I6I73_08005) | -
Asparagine synthase (glutamine-hydrolysing) | L-Aspartate + ATP + L-Glutamine + H2O → AMP + L-Asparagine + L-Glutamate + H+ + Diphosphate | default | 6.3.5.4 | I6I73_11480 | -
L-asparaginase | L-Asparagine + H2O → L-Aspartate + Ammonium | default | 3.5.1.1, 3.5.1.38, 3.5.5.4 | I6I73_11710 | -
Adenylosuccinate synthase | L-Aspartate + GTP + IMP → N6-(1,2-Dicarboxyethyl)-AMP + GDP + 2 H+ + Phosphate | default | 6.3.4.4 | I6I73_09220 | -
Adenylsuccinate lyase | N6-(1,2-Dicarboxyethyl)-AMP ⇌ AMP + Fumarate | default | 4.3.2.2 | I6I73_09715 | -
Adenylosuccinate lyase | (S)-2-[5-Amino-1-(5-phospho-D-ribosyl)imidazole-4-carboxamido]succinate ⇌ 5-Amino-1-(5-Phospho-D-ribosyl)imidazole-4-carboxamide + Fumarate | default | 4.3.2.2 | I6I73_09715 | -
Fumarase | Fumarate + H2O ⇌ L-Malate | default | 4.2.1.2 | I6I73_03025 | -
Malate dehydrogenase | L-Malate + NAD+ ⇌ H+ + NADH + Oxaloacetate | default | 1.1.1.299, 1.1.1.37 | I6I73_08205 or I6I73_10645 | -
2-methylcitrate synthase | H2O + Oxaloacetate + Propanoyl-CoA → 2-Methylcitrate + CoA + H+ | default | 2.3.3.5 | I6I73_04835 | -
2-methylcitrate dehydratase | 2-Methylcitrate → Cis-2-Methylaconitate + H2O | default | 4.2.1.79 | I6I73_04845 | -
2-methylisocitrate dehydratase | Cis-2-Methylaconitate + H2O ⇌ Methylisocitrate | default | 4.2.1.99 | I6I73_01530 | -
Phosphoenolpyruvate carboxykinase (GTP) | GTP + Oxaloacetate → CO2 + GDP + Phosphoenolpyruvate | default | 4.1.1.32 | I6I73_08905 | -
Dihydroxyacetone phosphotransferase | Dihydroxyacetone + Phosphoenolpyruvate → Dihydroxyacetone phosphate + Pyruvate | default | 2.7.1.121 | (I6I73_00165 and I6I73_00180 and I6I73_00455) or (I6I73_00445 and I6I73_00455 and I6I73_00450) | -
Enolase | D-Glycerate 2-phosphate ⇌ H2O + Phosphoenolpyruvate | default | 4.2.1.11 | I6I73_03165 | -
Phosphoenolpyruvate carboxylase | CO2 + H2O + Phosphoenolpyruvate → H+ + Oxaloacetate + Phosphate | default | 4.1.1.31 | I6I73_05020 | -
Pyruvate kinase | ADP + H+ + Phosphoenolpyruvate → ATP + Pyruvate | default | 2.7.1.40 | I6I73_11895 | -
UDP-N-acetylglucosamine 1-carboxyvinyltransferase | Phosphoenolpyruvate + UDP-N-acetyl-D-glucosamine → Phosphate + UDP-N-acetyl-3-O-(1-carboxyvinyl)-D-glucosamine | default | 2.5.1.7 | I6I73_09910 | -
UDP-N-acetylenolpyruvoylglucosamine reductase | H+ + NADPH + UDP-N-acetyl-3-O-(1-carboxyvinyl)-D-glucosamine → NADP+ + UDP-N-acetylmuramate | default | 1.3.1.98 | I6I73_06300 or I6I73_02640 | -
UDP-N-acetylmuramoyl-L-alanine synthetase | L-Alanine + ATP + UDP-N-acetylmuramate → ADP + H+ + Phosphate + UDP-N-acetylmuramoyl-L-alanine | default | 6.3.2.8 | I6I73_11640 | -
UDP-N-acetylmuramoyl-L-alanyl-D-glutamate synthetase | ATP + D-Glutamate + UDP-N-acetylmuramoyl-L-alanine → ADP + H+ + Phosphate + UDP-N-acetylmuramoyl-L-alanyl-D-glutamate | default | 6.3.2.9 | I6I73_11625 | -
Aspartate carbamoyltransferase | L-Aspartate + Carbamoyl phosphate → N-Carbamoyl-L-aspartate + H+ + Phosphate | default | 2.1.3.2 | I6I73_01805 | -
Dihydroorotase | (S)-Dihydroorotate + H2O ⇌ N-Carbamoyl-L-aspartate + H+ | default | 3.5.2.3 | I6I73_01800 | -
Aspartate kinase | L-Aspartate + ATP ⇌ 4-Phospho-L-aspartate + ADP | default | 2.7.2.4 | I6I73_06695 | -
Aspartate-semialdehyde dehydrogenase | L-Aspartate 4-semialdehyde + NADP+ + Phosphate ⇌ 4-Phospho-L-aspartate + H+ + NADPH | default | 1.2.1.11 | I6I73_06690 | -
L-aspartase | L-Aspartate → Fumarate + Ammonium | default | 4.3.1.1 | I6I73_01415 | -
Phosphoribosylaminoimidazolesuccinocarboxamide synthase | 5-amino-1-(5-phospho-D-ribosyl)imidazole-4-carboxylate + L-Aspartate + ATP → (S)-2-[5-Amino-1-(5-phospho-D-ribosyl)imidazole-4-carboxamido]succinate + ADP + 2 H+ + Phosphate | default | 6.3.2.6 | I6I73_09720 | -
Carbamoyl-phosphate synthase (glutamine-hydrolysing) | 2 ATP + L-Glutamine + H2O + Bicarbonate → 2 ADP + Carbamoyl phosphate + L-Glutamate + 2 H+ + Phosphate | default | 6.3.5.5 | I6I73_01790 and I6I73_01795 | -
CTP synthase (glutamine) | ATP + L-Glutamine + H2O + UTP → ADP + CTP + L-Glutamate + 2 H+ + Phosphate | default | 6.3.4.2 | I6I73_11390 | -
Nucleoside-diphosphate kinase (ATP:CDP) | ATP + CDP ⇌ ADP + CTP | default | 2.7.4.6 | I6I73_10695 | -
Nucleoside-triphosphatase (CTP) | CTP + H2O → CDP + H+ + Phosphate | default | 3.6.1.15, 3.6.1.5 | I6I73_10085 or I6I73_04170 | -
Cytidylate kinase (CMP) | ATP + CMP ⇌ ADP + CDP | default | 2.7.4.14, 2.7.4.25 | I6I73_01150 | -
Ribonucleoside-diphosphate reductase (CDP) | CDP + Reduced thioredoxin → DCDP + H2O + Oxidized thioredoxin | default | 1.17.4.1 | I6I73_07905 or I6I73_08535 or I6I73_10005 or I6I73_10600 or (I6I73_10010 and I6I73_10020) or (I6I73_10010 and I6I73_10590) | -
Cytidylate kinase (dCMP) | ATP + DCMP ⇌ ADP + DCDP | default | 2.7.4.13, 2.7.4.14, 2.7.4.25 | I6I73_01150 | -
Nucleoside-diphosphate kinase (ATP:dCDP) | ATP + DCDP ⇌ ADP + DCTP | default | 2.7.4.6 | I6I73_10695 | -
DCTP deaminase | DCTP + H2O + H+ → DUTP + Ammonium | default | 3.5.4.13 | I6I73_09005 | -
DUTP diphosphatase | DUTP + H2O → DUMP + H+ + Diphosphate | default | 3.6.1.-, 3.6.1.23, 3.6.1.9 | I6I73_00520 or I6I73_03180 | -
5'-nucleotidase (dUMP) | DUMP + H2O → Deoxyuridine + Phosphate | default | 3.1.3.5, 3.1.3.89 | I6I73_07715 | -
Thymidylate synthase | DUMP + 5,10-Methylenetetrahydrofolate → 7,8-Dihydrofolate + DTMP | default | 2.1.1.45 | I6I73_03755 | -
DTMP kinase | ATP + DTMP ⇌ ADP + DTDP | default | 2.7.4.12, 2.7.4.13, 2.7.4.9 | I6I73_04220 | -
Nucleoside-diphosphate kinase (ATP:dTDP) | ATP + DTDP ⇌ ADP + DTTP | default | 2.7.4.6 | I6I73_10695 | -
Nucleoside triphosphate pyrophosphorylase (dttp) | DTTP + H2O → DTMP + H+ + Diphosphate | default | 3.6.1.19, 3.6.1.9 | I6I73_03180 or I6I73_04775 | -
5'-nucleotidase (dTMP) | DTMP + H2O → Phosphate + Thymidine | default | 3.1.3.35, 3.1.3.5, 3.1.3.89 | I6I73_07715 | -
Thymidine phosphorylase | Phosphate + Thymidine ⇌ 2-Deoxy-D-ribose 1-phosphate + Thymine | default | 2.4.2.2, 2.4.2.4 | - | -
Phosphopentomutase 2 (deoxyribose) | 2-Deoxy-D-ribose 1-phosphate ⇌ 2-Deoxy-D-ribose 5-phosphate | default | 5.4.2.7 | - | -
Deoxyribose-phosphate aldolase | 2-Deoxy-D-ribose 5-phosphate → Acetaldehyde + Glyceraldehyde 3-phosphate | default | 4.1.2.4 | I6I73_11210 | -
Alcohol dehydrogenase  reverse rxn  acetaldehyde   ethanol | Acetaldehyde + H+ + NADH ⇌ Ethanol + NAD+ | default | 1.1.1.1, 1.1.1.71 | I6I73_00335 or I6I73_02120 or I6I73_03205 | -
Alcohol dehydrogenase (ethanol) | Ethanol + NAD+ ⇌ Acetaldehyde + H+ + NADH | default | 1.1.1.1, 1.1.1.71 | I6I73_03205 | -
Alcohol dehydrogenase (ethanol, NADP) | Ethanol + NADP+ ⇌ Acetaldehyde + H+ + NADPH | default | 1.1.1.1, 1.1.1.184, 1.1.1.2, 1.1.1.21, 1.1.1.71 | I6I73_02120 | -
Aldehyde dehydrogenase (acetaldehyde, NAD) | Acetaldehyde + H2O + NAD+ → Acetate + 2 H+ + NADH | default | 1.2.1.3, 1.2.1.5 | I6I73_08100 or I6I73_09120 | -
Aldehyde dehydrogenase (acetaldehyde, NADP) | Acetaldehyde + H2O + NADP+ → Acetate + 2 H+ + NADPH | default | 1.2.1.-, 1.2.1.4, 1.2.1.5 | I6I73_08100 or I6I73_09120 | -
Thymidylate synthase (FAD dependent) | DUMP + H+ + 5,10-Methylenetetrahydrofolate + NADPH → DTMP + NADP+ + 5,6,7,8-Tetrahydrofolate | default | 2.1.1.148 | I6I73_00005 | -
Nucleoside-diphosphate kinase (ATP:dUDP) | ATP + DUDP ⇌ ADP + DUTP | default | 2.7.4.6 | I6I73_10695 | -
Nucleoside triphosphate pyrophosphorylase (dctp) | DCTP + H2O → DCMP + H+ + Diphosphate | default | 3.6.1.12, 3.6.1.65, 3.6.1.9 | I6I73_01895 or I6I73_02630 or I6I73_03180 | -
Nucleoside triphosphate pyrophosphorylase (ctp) | CTP + H2O → CMP + H+ + Diphosphate | default | 3.6.1.65, 3.6.1.8, 3.6.1.9 | I6I73_01895 or I6I73_02630 or I6I73_03180 | -
Ribonucleoside triphosphate reductase  CTP | CTP + Reduced thioredoxin → DCTP + H2O + Oxidized thioredoxin | default | 1.17.4.2 | I6I73_10005 or I6I73_05740 | -
Glutaminase | L-Glutamine + H2O → L-Glutamate + Ammonium | default | 1.4.1.13, 1.4.7.1, 3.5.1.2, 3.5.1.38, 4.3.3.6, 6.3.4.2, 6.3.5.2, 6.3.5.4, 6.3.5.5 | I6I73_10215 | -
Glutamine phosphoribosyldiphosphate amidotransferase | L-Glutamine + H2O + 5-Phospho-alpha-D-ribose 1-diphosphate → L-Glutamate + Diphosphate + 5-Phospho-beta-D-ribosylamine | default | 2.4.2.14 | I6I73_09775 | -
GMP synthase | ATP + L-Glutamine + H2O + Xanthosine 5'-phosphate → AMP + L-Glutamate + GMP + 2 H+ + Diphosphate | default | 6.3.5.2 | I6I73_05255 | -
Guanylate kinase (GMP:ATP) | ATP + GMP ⇌ ADP + GDP | default | 2.7.4.8 | I6I73_01775 | -
5'-nucleotidase (GMP) | GMP + H2O → Guanosine + Phosphate | default | 3.1.3.5 | I6I73_11245 | -
Imidazole-glycerol-3-phosphate synthase | L-Glutamine + 5-[(5-phospho-1-deoxyribulos-1-ylamino)methylideneamino]-1-(5-phosphoribosyl)imidazole-4-carboxamide → 5-Amino-1-(5-Phospho-D-ribosyl)imidazole-4-carboxamide + D-erythro-1-(Imidazol-4-yl)glycerol 3-phosphate + L-Glutamate + H+ | default | 2.4.2.-, 4.1.3.- | I6I73_11855 and I6I73_11870 | -
Imidazoleglycerol-phosphate dehydratase | D-erythro-1-(Imidazol-4-yl)glycerol 3-phosphate → H2O + 3-(Imidazol-4-yl)-2-oxopropyl phosphate | default | 4.2.1.19 | I6I73_11840 | -
5 10 methylenetetrahydrofolatereductase  NADPH | H+ + 5,10-Methylenetetrahydrofolate + NADPH → 5-Methyltetrahydrofolate + NADP+ | default | 1.5.1.20 | I6I73_07725 | -
Glutarate-semialdehyde:NAD+ oxidoreductase | H2O + NAD+ + 5-Oxopentanoate ⇌ Glutarate + 2 H+ + NADH | default | 1.2.1.20 | I6I73_08075 or I6I73_04360 | -
Glutaryl-CoA synthetase | ATP + CoA + Glutarate → ADP + Glutaryl-CoA mitochondria + Phosphate | default | 6.2.1.6 | - | -
Alanine racemase | L-Alanine ⇌ D-Alanine | default | 5.1.1.1 | I6I73_11660 or I6I73_05355 | -
D-alanine-D-alanine ligase (reversible) | 2 D-Alanine + ATP ⇌ ADP + D-Alanyl-D-alanine + H+ + Phosphate | default | 6.3.2.4 | I6I73_11645 or I6I73_01885 | -
Aminobutyraldehyde dehydrogenase | 4-Aminobutanal + H2O + NAD+ → 4-Aminobutanoate + 2 H+ + NADH | default | 1.2.1.-, 1.2.1.19, 1.2.1.3 | I6I73_08100 or I6I73_09120 | -
N-acetylglucosamine kinase | N-Acetyl-D-glucosamine + ATP → N-Acetyl-D-glucosamine 6-phosphate + ADP + H+ | default | 2.7.1.59 | - | -
N-acetylmuramate 6-phosphate hydrolase | N-acetylmuramate 6-phosphate + H2O → N-Acetyl-D-glucosamine 6-phosphate + D-Lactate | default | 4.2.1.126 | - | -
Acyl-CoA dehydrogenase (dodecanoyl-CoA) | Dodecanoyl-CoA (n-C12:0CoA) + FAD ⇌ Trans-Dodec-2-enoyl-CoA + FADH2 + 2 H+ | default | 1.3.3.6, 1.3.8.7, 1.3.8.8, 1.3.99.-, 1.3.99.3 | - | -
3-hydroxyacyl-CoA dehydratase (3-hydroxydodecanoyl-CoA) | (S)-3-Hydroxydodecanoyl-CoA ⇌ Trans-Dodec-2-enoyl-CoA + H2O | default | 4.2.1.17, 4.2.1.74 | I6I73_08330 or I6I73_03365 | -
Acetylornithine deacetylase | N2-Acetyl-L-ornithine + H2O → Acetate + L Ornithine | default | 3.5.1.14, 3.5.1.16 | I6I73_03960 or I6I73_10865 or I6I73_04865 | -
Adenylate kinase | AMP + ATP ⇌ 2 ADP | default | 2.7.4.3 | I6I73_05515 | -
Adenylate cyclase | ATP → CAMP + Diphosphate | default | 4.6.1.1 | I6I73_06475 or I6I73_07640 or I6I73_08630 | -
3',5'-cyclic-nucleotide phosphodiesterase | CAMP + H2O → AMP + H+ | default | 3.1.4.17, 3.1.4.53 | - | -
Aldehyde dehydrogenase  formaldehyde  NAD | Formaldehyde + H2O + NAD+ → Formate + 2 H+ + NADH | default | 1.2.1.46 | I6I73_06405 or I6I73_02120 | -
Alanyl aminopeptidase (cys-gly) | Cys Gly + H2O → L-Cysteine + Glycine | default | 3.4.11.1, 3.4.11.2, 3.4.11.23, 3.4.13.-, 3.4.13.18 | I6I73_10530 or I6I73_11455 or I6I73_00870 or (I6I73_06375 and I6I73_05510) | -
Ap4A hydrolase | P1,P4-Bis(5'-adenosyl) tetraphosphate + H2O → 2 ADP + 2 H+ | default | 3.6.1.41 | I6I73_00630 | -
L-allo-threonine dehydrogenase | L-Allo-threonine + NADP+ ⇌ L-2-Amino-3-oxobutanoate + H+ + NADPH | default | 1.1.1.381 | I6I73_07155 | -
Choline dehydrogenase | Choline + NAD+ → Betaine aldehyde + H+ + NADH | default | 1.1.1.1 | I6I73_07140 or I6I73_08080 | -
Betaine-aldehyde dehydrogenase | Betaine aldehyde + H2O + NAD+ → Glycine betaine + 2 H+ + NADH | default | 1.2.1.8 | I6I73_07150 | -
Betaine-aldehyde dehydrogenase | Betaine aldehyde + H2O + NADP+ → Glycine betaine + 2 H+ + NADPH | default | 1.2.1.8 | I6I73_07150 | -
Cyanide sulfurtransferase | Hydrogen cyanide + Thiosulfate → 2 H+ + Sulfite + Thiocyanate | default | 2.8.1.1 | I6I73_09175 or I6I73_09415 or I6I73_04800 | -
Deoxyadenosine deaminase | Deoxyadenosine + H2O + H+ → Deoxyinosine + Ammonium | default | 3.5.4.4 | - | -
Deoxyadenylate kinase | ATP + DAMP ⇌ ADP + DADP | default | 2.7.4.11, 2.7.4.13, 2.7.4.3 | - | -
Nucleoside-diphosphate kinase (ATP:dADP) | ATP + DADP ⇌ ADP + DATP | default | 2.7.4.6 | I6I73_10695 | -
Dihydroxy-acid dehydratase (2,3-dihydroxy-3-methylbutanoate) | (R)-2,3-Dihydroxy-3-methylbutanoate → 3-Methyl-2-oxobutanoate + H2O | default | 4.2.1.9 | I6I73_02070 | -
Dihydroxy-acid dehydratase (2,3-dihydroxy-3-methylpentanoate) | (R)-2,3-Dihydroxy-3-methylpentanoate → (S)-3-Methyl-2-oxopentanoate + H2O | default | 4.2.1.9 | I6I73_02070 | -
Dihydroxyacetone kinase | ATP + Dihydroxyacetone → ADP + Dihydroxyacetone phosphate + H+ | default | 2.7.1.29 | I6I73_11195 | -
3 4 dihydroxyphenylacetate 2 3 dioxygenase | 3-4-Dihydroxyphenylacetate + O2 → 2-Hydroxy-5-carboxymethylmuconate-Semialdehyde + H+ | default | 1.13.11.15 | - | -
4 carboxy 2 hydroxymuconate 6 semialdehyde dehydrogenase | 2-Hydroxy-5-carboxymethylmuconate-Semialdehyde + H2O + NAD+ → 5-Carboxymethyl-2-hydroxymuconate + 2 H+ + NADH | default | 1.1.1.312, 1.2.1.60 | I6I73_08055 | -
5 carboxymethyl 2 hydroxymuconate delta isomerase | 5-Carboxymethyl-2-hydroxymuconate → 5-Carboxy-2-oxohept-3-enedioate | default | 5.3.3.10 | - | -
Dihydroneopterin triphosphate pyrophosphatase | 2-Amino-4-hydroxy-6-(erythro-1,2,3-trihydroxypropyl)dihydropteridine triphosphate + H2O → Dihydroneopterin monophosphate + H+ + Diphosphate | default | 3.6.1.67 | I6I73_07330 or I6I73_07445 or I6I73_11385 or I6I73_01245 or I6I73_02630 | -
Dihydroneopterin monophosphate dephosphorylase | Dihydroneopterin monophosphate + H2O → Dihydroneopterin + Phosphate | default | 3.6.1.- | I6I73_07445 or I6I73_01245 | -
Dihydroneopterin aldolase reversible | Dihydroneopterin ⇌ 6-hydroxymethyl dihydropterin + Glycolaldehyde | default | 4.1.2.25 | I6I73_09480 | -
6-hydroxymethyl-dihydropterin pyrophosphokinase | 6-hydroxymethyl dihydropterin + ATP → 6-hydroxymethyl-dihydropterin pyrophosphate + AMP + H+ | default | 2.7.6.3 | I6I73_09485 | -
Dihydropteroate synthase | 4-Aminobenzoate + 6-hydroxymethyl-dihydropterin pyrophosphate → Dihydropteroate + Diphosphate | default | 2.5.1.15 | I6I73_09475 or I6I73_02760 | -
Glycolaldehyde dehydrogenase | Glycolaldehyde + H2O + NAD+ → Glycolate + 2 H+ + NADH | default | 1.2.1.21 | I6I73_09120 | -
Glycolate oxidase | Glycolate + O2 → Glyoxylate + Hydrogen peroxide | default | 1.1.3.15 | I6I73_02640 | -
Glyoxalate carboligase | 2 Glyoxylate + H+ → 2-Hydroxy-3-oxopropanoate + CO2 | default | 4.1.1.47 | I6I73_04325 | -
Tartronate semialdehyde reductase | 2-Hydroxy-3-oxopropanoate + H+ + NADH ⇌ (R)-Glycerate + NAD+ | default | 1.1.1.-, 1.1.1.60 | - | -
Glycerate kinase | ATP + (R)-Glycerate → 3-Phospho-D-glycerate + ADP + H+ | default | 2.7.1.31 | I6I73_11920 | -
Phosphoglycerate dehydrogenase | 3-Phospho-D-glycerate + NAD+ → 3-Phosphohydroxypyruvate + H+ + NADH | default | 1.1.1.95 | I6I73_10755 or I6I73_02030 | -
Phosphoglycerate mutase | D-Glycerate 2-phosphate ⇌ 3-Phospho-D-glycerate | default | 5.4.2.1, 5.4.2.11, 5.4.2.12 | I6I73_08710 or I6I73_10795 or I6I73_06030 or I6I73_06170 | -
Glycerate kinase | ATP + (R)-Glycerate → D-Glycerate 2-phosphate + ADP + H+ | default | 2.7.1.165, 2.7.1.31 | I6I73_11920 | -
Glycolate dehydrogenase (NAD) | Glyoxylate + H+ + NADH → Glycolate + NAD+ | default | 1.1.1.26, 1.1.1.29, 1.1.1.79 | I6I73_10755 or I6I73_06050 | -
Glycolate dehydrogenase (NADP) | Glyoxylate + H+ + NADPH → Glycolate + NADP+ | default | 1.1.1.79 | I6I73_10755 | -
Deoxyribokinase | ATP + Deoxyribose → 2-Deoxy-D-ribose 5-phosphate + ADP + H+ | default | 2.7.1.15 | - | -
3-hydroxyacyl-CoA dehydratase (3-hydroxyisobutyryl-CoA) (mitochondria) | 2-Methylprop-2-enoyl-CoA + H2O → (S)-3-Hydroxyisobutyryl-CoA | default | 4.2.1.17 | I6I73_08320 or I6I73_08330 or I6I73_09400 or I6I73_03365 | -
2 Methylprop 2 enoyl CoA  2 Methylbut 2 enoyl CoA | Trans-2-Methylbut-2-enoyl-CoA + H2O → (S)-3-Hydroxy-2-methylbutyryl-CoA | default | 4.2.1.17 | I6I73_08320 or I6I73_08330 or I6I73_09400 or I6I73_03365 | -
3 hydroxyacyl CoA dehydrogenase  2 Methylacetoacetyl CoA | (S)-3-Hydroxy-2-methylbutyryl-CoA + NAD+ ⇌ 2-Methyl-3-acetoacetyl-CoA + H+ + NADH | default | 1.1.1.178, 1.1.1.35 | I6I73_10625 or I6I73_03340 or I6I73_04595 | -
2-Methylacetyl-CoA thiolase | 2-Methyl-3-acetoacetyl-CoA + CoA → Acetyl-CoA + Propanoyl-CoA | default | 2.3.1.16, 2.3.1.9 | I6I73_09750 or I6I73_03375 | -
Propanoyl-CoA:NADP+ 2-oxidoreductase | NADP+ + Propanoyl-CoA ⇌ H+ + NADPH + Propenoyl-CoA | default | 1.3.1.-, 1.3.1.84 | I6I73_08385 | -
Propionyl-CoA carboxylase | ATP + Bicarbonate + Propanoyl-CoA → ADP + H+ + (S)-Methylmalonyl-CoA + Phosphate | default | 6.4.1.3 | I6I73_04760 and I6I73_04805 | -
Methylmalonyl-CoA decarboxylase | H+ + (S)-Methylmalonyl-CoA → CO2 + Propanoyl-CoA | default | 4.1.1.41, 4.1.1.9 | I6I73_08855 | -
Phosphate acetyltransferase | Phosphate + Propanoyl-CoA → CoA + Propanoyl phosphate | default | 2.3.1.222, 2.3.1.8 | I6I73_09250 | -
Ferrochelatase | Fe2+ + Protoporphyrin → 2 H+ + Protoheme C34H30FeN4O4 | default | 4.99.1.1 | I6I73_01510 | -
Heme O synthase | Farnesyl diphosphate + H2O + Protoheme C34H30FeN4O4 → Heme O C49H56FeN4O5 + Diphosphate | default | 2.5.1.- | I6I73_01640 | -
Formyl coa hydrolase | Formyl-CoA(4-) + H2O → CoA + Formate + H+ | default | 3.1.2.10 | I6I73_00665 | -
5 formethyltetrahydrofolate cyclo ligase | 5-Formyltetrahydrofolate + ATP → ADP + 5,10-Methenyltetrahydrofolate + Phosphate | default | 6.3.3.2 | I6I73_03555 | -
Galactokinase | ATP + D-Galactose ⇌ ADP + Alpha-D-Galactose 1-phosphate + H+ | default | 2.7.1.6 | I6I73_04640 | -
Galactose 1 phosphate uridylyltransferase | Alpha-D-Galactose 1-phosphate + H+ + UTP ⇌ Diphosphate + UDPgalactose | default | 2.7.7.10, 2.7.7.64 | I6I73_12250 or I6I73_04645 | -
UDPglucose 4-epimerase | UDPglucose ⇌ UDPgalactose | default | 5.1.3.2 | I6I73_00245 | -
UDPglucose--hexose-1-phosphate uridylyltransferase | Alpha-D-Galactose 1-phosphate + UDPglucose ⇌ D-Glucose 1-phosphate + UDPgalactose | default | 2.7.7.12 | I6I73_04645 | -
UTP-glucose-1-phosphate uridylyltransferase (irreversible) | D-Glucose 1-phosphate + H+ + UTP → Diphosphate + UDPglucose | default | 2.7.7.64, 2.7.7.9 | I6I73_03550 | -
Glucose-1-phosphate adenylyltransferase | ATP + D-Glucose 1-phosphate + H+ → ADPglucose + Diphosphate | default | 2.7.7.27 | I6I73_02725 | -
Phosphoglucomutase | D-Glucose 1-phosphate ⇌ D-Glucose 6-phosphate | default | 5.4.2.2, 5.4.2.5, 5.4.2.8 | I6I73_09955 or I6I73_01430 | -
Glucose-6-phosphate phosphatase | D-Glucose 6-phosphate + H2O → D-Glucose + Phosphate | default | 3.1.3.58, 3.1.3.9 | I6I73_00500 or I6I73_01430 | -
Hexokinase (D-glucose:ATP) | ATP + D-Glucose → ADP + D-Glucose 6-phosphate + H+ | default | 2.7.1.1, 2.7.1.2 | I6I73_11530 or I6I73_00500 | -
Hydroxyacylglutathione hydrolase | H2O + (R)-S-Lactoylglutathione → Reduced glutathione + H+ + D-Lactate | default | 3.1.2.6 | I6I73_06625 | -
Gluconokinase | ATP + D-Gluconate ⇌ 6-Phospho-D-gluconate + ADP + H+ | default | 2.7.1.12 | - | -
Phosphogluconate dehydrogenase | 6-Phospho-D-gluconate + NADP+ → CO2 + NADPH + D-Ribulose 5-phosphate | default | 1.1.1.351, 1.1.1.44 | I6I73_01250 | -
3,4-Dihydroxy-2-butanone-4-phosphate synthase | D-Ribulose 5-phosphate → 3,4-dihydroxy-2-butanone 4-phosphate + Formate + H+ | default | 4.1.99.12 | - | -
Riboflavin synthase | 4-(1-D-Ribitylamino)-5-aminouracil + 3,4-dihydroxy-2-butanone 4-phosphate → 6,7-Dimethyl-8-(1-D-ribityl)lumazine + 2 H2O + Phosphate + H+ | default | 2.5.1.78, 2.5.1.9 | I6I73_01715 | -

Subsystem: Metabolic pathways